ModelSEED biochemistry: compounds

mederrhodin A (cpd31656): formula C24H28NO9, charge 1, mass 473.479; SMILES C[C@H]1O[C@@H]2CC(=O)O[C@@H]2C2=C1C(=O)c1c(O)c(C3CC([NH+](C)C)[C@H](O)[C@@H](C)O3)cc(O)c1C2=O; InChIKey HXXOJIQKDNTLOO-AJHFTWGYSA-O; MetaCyc CPD-19415; reaction: O2 + FMNH2 + Medermycin => H2O + FMN + mederrhodin A (rxn44791)
3-chloro-4-methylcatechol (cpd31657): formula C7H7ClO2, charge 0, mass 158.584; SMILES Cc1ccc(O)c(O)c1Cl; InChIKey KMTSTVDXZGLBBJ-UHFFFAOYSA-N; synonyms 2-chloro-3,4-dihydroxytoluene; 3-chloro-4-methyl-1,2-benzenediol; 3-chloro-4-methylbenzene-1,2-diol; MetaCyc CPD-18114; ChEBI 142284; reaction: NADH + O2 + H+ + 2-chloro-4-nitrotoluene => NAD + Nitrite + 3-chloro-4-methylcatechol (rxn46655)
sucrose-2-(2-methyl)butyryl-4-(2-methyl)butyryl-3-(4-methyl)pentanoyl-6-isobutyrate (cpd31658): formula C32H54O15, charge 0, mass 678.77; SMILES CCC(C)C(=O)O[C@H]1[C@@H](O[C@]2(CO)O[C@H](CO)[C@@H](O)[C@@H]2O)O[C@H](COC(=O)C(C)C)[C@@H](OC(=O)C(C)CC)[C@@H]1OC(=O)CCC(C)C; InChIKey TUINPFNNQVOPAX-UYWIAISTSA-N; synonyms 2,4-di(2-methyl)butanoyl-3-(4-methyl)pentanoyl-6-isobutanoyl-sucrose; MetaCyc CPD-20297; reaction: Isobutyryl-CoA + sucrose-2-(2-methyl)butyryl-4-(2-methyl)butyryl-3-(4-methyl)pentanoate <=> CoA + sucrose-2-(2-methyl)butyryl-4-(2-methyl)butyryl-3-(4-methyl)pentanoyl-6-isobutyrate (rxn58953)
2-O-(3'-hydroxy)phytanyl-3-O-phytanyl-sn-glycero-1-phosphoethanolamine (cpd31660): formula C45H94NO7P, charge 0, mass 792.214; SMILES CC(C)CCC[C@@H](C)CCC[C@@H](C)CCC[C@@H](C)CCOC[C@@H](COP(=O)(O)OCCN)OCC[C@](C)(O)CCC[C@H](C)CCC[C@H](C)CCCC(C)C; InChIKey VUKYXYWCFFKPMX-ARNVMZJBSA-N; MetaCyc CPD-19664
beta-1,2-D-mannotriose (cpd31662): formula C18H32O16, charge 0, mass 504.441; SMILES OC[C@H]1O[C@@H](O[C@@H]2[C@H](O[C@@H]3C(O)O[C@H](CO)[C@@H](O)[C@@H]3O)O[C@H](CO)[C@@H](O)[C@@H]2O)[C@@H](O)[C@@H](O)[C@@H]1O; InChIKey UQBIAGWOJDEOMN-WHFFQBEVSA-N; synonyms 3beta-Man; WURCS=2.0/2,3,2/[a1122h-1x_1-5][a1122h-1b_1-5]/1-2-2/a2-b1_b2-c1; beta-D-Man-(1->2)-beta-D-Man-(1->2)-D-Man; beta-D-Manp-(1->2)-beta-D-Manp-(1->2)-D-Manp; beta-D-mannopyranosyl-(1->2)-beta-D-mannopyranosyl-(1->2)-D-mannopyranose; beta-D-mannosyl-(1->2)-beta-D-mannosyl-(1->2)-D-mannose; MetaCyc CPD-18913; ChEBI 131448; reaction: H2O + beta-1,2-D-mannotriose <=> alpha-D-Mannose + CPD-18909 (rxn43596)
beta-D-glucosaminyl-(1->4)-beta-D-glucosamine (cpd31665): formula C12H26N2O9, charge 2, mass 342.345; SMILES [NH3+][C@@H]1[C@@H](O)[C@H](O[C@@H]2O[C@H](CO)[C@@H](O)[C@H](O)[C@H]2[NH3+])[C@@H](CO)O[C@H]1O; InChIKey QLTSDROPCWIKKY-PMCTYKHCSA-P; synonyms beta-chitobiose; MetaCyc CPD-16164
3alpha-hydroxy-3,5-dihydromonacolin L lactone (cpd31668): formula C19H30O4, charge 0, mass 322.444; SMILES C[C@@H]1CC[C@H]2C(=C[C@@H](O)[C@H](C)[C@@H]2CC[C@@H]2C[C@@H](O)CC(=O)O2)C1; InChIKey ZZSLFHQSKMMSCK-GBRHIFDWSA-N; MetaCyc CPD-16903; reaction: H2O + 3alpha-hydroxy-3,5-dihydromonacolin L lactone => H+ + 3alpha-hydroxy-3,5-dihydromonacolin L acid (rxn43855)
3-chloro-1-phenyl-1-propanone (cpd31669): formula C9H9ClO, charge 0, mass 168.622; SMILES O=C(CCCl)c1ccccc1; InChIKey KTJRGPZVSKWRTJ-UHFFFAOYSA-N; MetaCyc CPD-15523; reaction: NADP + (S)-3-chloro-1-phenyl-1-propanol <=> NADPH + H+ + 3-chloro-1-phenyl-1-propanone (rxn44957)
reduced krill luciferin (cpd31671): formula C33H40N4O8, charge -2, mass 620.701; SMILES C=CC1=C(C)C(=O)NC1(O)Cc1[nH]c(CC2=C(C)C3C(=O)C/C(=C4\N[C@H](C(=O)[O-])[C@@H](C)[C@@H]4CCC(=O)[O-])C3N2)c(CC)c1CO; InChIKey LYQKBOSZCGRRCF-HEMFHTGPSA-L; MetaCyc CPD-20203; reaction: O2 + reduced krill luciferin <=> H2O + hn + oxidized krill luciferin (rxn47921)
(11E)-tetradec-11-en-1-yl acetate (cpd31672): formula C16H30O2, charge 0, mass 254.412; SMILES CC/C=C/CCCCCCCCCCOC(C)=O; InChIKey YJINQJFQLQIYHX-SNAWJCMRSA-N; synonyms (11E)-tetradecen-1-yl acetate; trans-tetradec-11-en-1-yl acetate; MetaCyc CPD-17812; reaction: Acetyl-CoA + (11E)-tetradec-11-enol <=> CoA + (11E)-tetradec-11-en-1-yl acetate (rxn40548)
beta-D-galactosyl-(1->3)-[(2->6)-N-acetyl-alpha-neuraminyl]-(N-acetyl-D-galactosaminyl)-R (cpd31673): formula C25H40N2O19R, charge -1; SMILES *O[C@@H]1O[C@H](CO[C@]2(C(=O)[O-])C[C@H](O)[C@@H](NC(C)=O)[C@H]([C@H](O)[C@H](O)CO)O2)[C@H](O)[C@H](O[C@@H]2O[C@H](CO)[C@H](O)[C@H](O)[C@H]2O)[C@H]1NC(C)=O; MetaCyc CPD-16485; reaction: CMP-N-acetylneuraminate + beta-D-Galactosyl-1,3-N-acetyl-D-galactosaminyl-R <=> CMP + H+ + beta-D-galactosyl-(1->3)-[(2->6)-N-acetyl-alpha-neuraminyl]-(N-acetyl-D-galactosaminyl)-R (rxn46193)
6-(L-threo-1,2,3-trihydroxypropyl)-pterin (cpd31675): formula C9H11N5O4, charge 0, mass 253.217; SMILES Nc1nc2ncc([C@H](O)[C@@H](O)CO)nc2c(=O)[nH]1; InChIKey BMQYVXCPAOLZOK-NJGYIYPDSA-N; synonyms 2-amino-6-[(1S,2S)-1,2,3-trihydroxypropyl]-4,8-dihydropteridin-4-one; L-threo-neopterin; monapterin; MetaCyc CPD-15308
phosphatidylglycerolphosphate (1-palmitoyl, 2-myristoyl) (cpd31679): formula C36H69O13P2, charge -3, mass 771.881; SMILES CCCCCCCCCCCCCCCC(=O)OC[C@H](COP(=O)([O-])OC[C@@H](O)COP(=O)([O-])[O-])OC(=O)CCCCCCCCCCCCC; InChIKey GLZAOZNOJVVKKP-SZAHLOSFSA-K; MetaCyc CPD-18398
1-16:1-2-16:1-phosphatidylethanolamine (cpd31682): formula C37H70NO8P, charge 0, mass 687.936; SMILES CCCCCC/C=C\CCCCCCCC(=O)OC[C@H](COP(=O)([O-])OCC[NH3+])OC(=O)CCCCCCC/C=C\CCCCCC; InChIKey PGPMCWZMPPZJML-NAFNZUQFSA-N; synonyms 1,2-dipalmitoleoyl-sn-glycero-3-phosphoethanolamine zwitterion; 16:1-16:1-PE; 2-azaniumylethyl (2R)-2,3-bis{[(9Z)-hexadec-9-enoyl]oxy}propyl phosphate; phosphatidylethanolamine (1-16:1-2-16:1); MetaCyc CPD-17086; ChEBI 138145; reaction: CDPethanolamine + 1,2-di-(9Z-hexadecenoyl)-sn-glycerol <=> CMP + H+ + 1-16:1-2-16:1-phosphatidylethanolamine (rxn53687)
4-hydroxy-L-tryptophan (cpd31683): formula C11H12N2O3, charge 0, mass 220.227; SMILES [NH3+][C@@H](Cc1c[nH]c2cccc(O)c12)C(=O)[O-]; InChIKey QSHLMQDRPXXYEE-ZETCQYMHSA-N; MetaCyc CPD-20578; reaction: H+ + 4-hydroxy-L-tryptophan => CO2 + 4-hydroxytryptamine (rxn44160)
ambiguine O (cpd31684): formula C26H29ClN2O3, charge 0, mass 452.98; SMILES [C-]#[N+][C@]12[C@H](O)C(=O)C(C)(C)c3[nH]c4cccc5c4c3[C@]1(O)[C@H](C[C@@H](Cl)[C@]2(C)C=C)C5(C)C; InChIKey CQNFEWJQEPWSEN-SNUJMJNFSA-N; MetaCyc CPD-20787
bacitracin A (cpd31685): formula C66H103N17O16S, charge 0, mass 1423.712; SMILES CC[C@H](C)[C@H]([NH3+])C1=N[C@H](C(=O)N[C@@H](CC(C)C)C(=O)N[C@H](CCC(=O)[O-])C(=O)N[C@H](C(=O)N[C@@H]2CCCCNC(=O)[C@H](CC(N)=O)NC(=O)[C@@H](CC(=O)[O-])NC(=O)[C@H](Cc3cnc[nH]3)NC(=O)[C@@H](Cc3ccccc3)NC(=O)[C@H]([C@@H](C)CC)NC(=O)[C@@H](CCC[NH3+])NC2=O)[C@@H](C)CC)CS1; InChIKey CLKOFPXJLQSYAH-WJMOZNSPSA-N; MetaCyc CPD-19353
senecioyl-pyrrothine (cpd31687): formula C11H12N2O2S2, charge 0, mass 268.348; SMILES CC(C)=CC(=O)Nc1c2sscc-2n(C)c1=O; InChIKey JFEBCAJATWCFMT-UHFFFAOYSA-N; MetaCyc CPD-17963
4-methylphenyl cyanocobamide (cpd31688): formula C61H86CoN12O15P-, charge -1, mass 1317.325; SMILES CC1=C2[N]3[C@H]([C@H](CC(N)=O)[C@@]2(C)CCC(=O)NC[C@@H](C)OP(=O)([O-])O[C@H]2[C@@H](O)[C@@H](Oc4ccc(C)cc4)O[C@@H]2CO)[C@]2(C)[N+]4=C(C(C)=C5[N+]6=C(C=C7[N](->[Co-2]364[C]#N)=C1[C@@H](CCC(N)=O)C7(C)C)[C@@H](CCC(N)=O)[C@]5(C)CC(N)=O)[C@@H](CCC(N)=O)[C@]2(C)CC(N)=O; InChIKey IOTYVLQBMOQWFM-TWJOIROISA-N; synonyms 4-methylphenyl-Cobeta-cyanocobamide; p-cresolyl cyanocobamide; MetaCyc CPD-20871
megalomicin C1 (cpd31690): formula C48H86N2O17, charge 2, mass 963.211; SMILES CC[C@H]1OC(=O)[C@H](C)[C@@H](O[C@H]2C[C@@](C)(OC(C)=O)[C@@H](OC(C)=O)[C@H](C)O2)[C@H](C)[C@@H](O[C@H]2O[C@@H](C)C[C@@H]([NH+](C)C)[C@@H]2O)[C@](C)(O[C@H]2C[C@@H]([NH+](C)C)[C@@H](O)[C@H](C)O2)C[C@@H](C)C(=O)[C@H](C)[C@@H](O)[C@]1(C)O; InChIKey NGOSGEYHKQYUTN-VPHMTOQDSA-P; synonyms megalomycin C1; MetaCyc CPD-14691
2-methoxy-3-methyltritriacontane-8,10-diol (cpd31695): formula C34H70O3, charge 0, mass 526.925; SMILES CCCCCCCCCCCCCCCCCCCCCCC(O)CC(O)CCCCC(C)C(C)OC; InChIKey URNPNEFBHYULJH-UHFFFAOYSA-N; synonyms C34-phthiocerol B; MetaCyc CPD-18614
8-O-methylanhydrofusarubinlactol (cpd31696): formula C16H14O7, charge 0, mass 318.282; SMILES COc1cc(OC)c2c(c1O)C(=O)C1=C(C2=O)C(O)OC(C)=C1; InChIKey IERLAWKSKLMRTH-UHFFFAOYSA-N; MetaCyc CPD-18189; reaction: 8-O-methylanhydrofusarubinlactol => 8-O-methyl-fusarubinlactone (rxn42164)
fusarinine C (cpd31697): formula C33H56FeN6O12, charge 5, mass 783.677; SMILES CC1=CC(=O)N(O)CCCC([NH3+])C(=O)OCCC(C)=CC(=O)N(O)CCCC([NH3+])C(=O)OCC/C(C)=C\C(=O)N(O)CCCC(N)C(=O)OCC1.[Fe+3]; InChIKey RPYRPYOFJKIBBH-BBXZRSJSSA-P; MetaCyc CPD-19128
dTDP-alpha-D-kijanose (cpd31698): formula C19H28N4O16P2, charge -2, mass 630.395; SMILES COC(=O)N[C@H]1[C@@H](C)O[C@H](OP(=O)([O-])OP(=O)([O-])OC[C@H]2O[C@@H](n3cc(C)c(=O)[nH]c3=O)C[C@@H]2O)C[C@]1(C)[N+](=O)[O-]; InChIKey KFMWANAPAPYQJS-XEGLKDIPSA-L; MetaCyc CPD-16422
5-[aziridin-1-yl]-2,4-dinitrobenzamide (cpd31703): formula C9H8N4O5, charge 0; SMILES NC(=O)c1cc(N2CC2)c([N+](=O)[O-])cc1[N+](=O)[O-]; InChIKey WOCXQMCIOTUMJV-UHFFFAOYSA-N; synonyms 5-aziridinyl-2,4-dinitrobenzamide; CB-1954; CB1954; tretazicar; MetaCyc CPD0-2575
N-acetyl-alpha-D-fucosamine (cpd31704): formula C8H15NO5, charge 0, mass 205.21; SMILES CC(=O)N[C@@H]1[C@@H](O)[C@@H](O)[C@@H](C)O[C@@H]1O; InChIKey XOCCAGJZGBCJME-VDUCJHRSSA-N; MetaCyc CPD-15696
beta-D-galactosyl-deoxycholate (cpd31705): formula C30H50O9, charge 0, mass 554.72; SMILES C[C@H](CCC(=O)O[C@@H]1O[C@H](CO)[C@H](O)[C@H](O)[C@H]1O)[C@H]1CC[C@H]2[C@@H]3CC[C@@H]4C[C@H](O)CC[C@]4(C)[C@H]3C[C@H](O)[C@]12C; InChIKey LPVGHTWOGSYJGC-AAEPZSDASA-N; synonyms deoxycholayl-24-galactoside; MetaCyc CPD-19689; reaction: Deoxycholate + UDP-D-galactopyranose <=> UDP + beta-D-galactosyl-deoxycholate (rxn47163)
(31R)-8,12-diethylbacteriochlorophyll d (cpd31706): formula C49H60MgN4O4, charge 0, mass 792.334; SMILES CCC1=C(C)C2=Cc3c([C@@H](C)O)c(C)c4[n]3[Mg]35<-[N]2=C1C=c1c(CC)c2c([n]13)=C(CC2=O)C1=[N]->5C(=C4)[C@@H](C)[C@@H]1CCC(=O)OC/C=C(\C)CC/C=C(\C)CCC=C(C)C; MetaCyc CPD-18851; reaction: H+ + Farnesyldiphosphate + (31R)-8,12-diethylbacteriochlorophyllide d <=> PPi + (31R)-8,12-diethylbacteriochlorophyll d (rxn46008)
3-acetylamino-4-hydroxybenzoate (cpd31708): formula C9H8NO4, charge -1, mass 194.166; SMILES CC(=O)Nc1cc(C(=O)[O-])ccc1O; InChIKey BXBFVCYLJXGOGI-UHFFFAOYSA-M; synonyms 3-(acetylamino)-4-hydroxybenzoate; 3-acetamido-4-hydroxybenzoate; 3-acetylamino-4-hydroxybenzoic acid; MetaCyc CPD-14877; ChEBI 140533; reaction: Acetyl-CoA + 3,4-AHBA <=> CoA + 3-acetylamino-4-hydroxybenzoate (rxn45313)
lyciumoside I (cpd31711): formula C32H54O12, charge 0, mass 630.771; SMILES C=CC(C)(CC/C=C(\C)CC/C=C(\C)CC/C=C(/C)CO[C@@H]1O[C@H](CO)[C@@H](O)[C@H](O)[C@H]1O)O[C@@H]1O[C@H](CO)[C@@H](O)[C@H](O)[C@H]1O; InChIKey HQUVEBJUUSKUCJ-JQBAREHQSA-N; MetaCyc CPD-20543
sucrose-2-(2-methyl)butyryl-4-(2-methyl)butyryl-3-(6-methyl)heptanoyl-6-(2-methyl)butyrate (cpd31713): formula C35H60O15, charge 0, mass 720.85; SMILES CCC(C)C(=O)O[C@H]1[C@@H](O[C@]2(CO)O[C@H](CO)[C@@H](O)[C@@H]2O)O[C@H](COC(=O)[C@@H](C)CC)[C@@H](OC(=O)C(C)CC)[C@@H]1OC(=O)CCCCC(C)C; InChIKey FVKLZMWSTDCRNH-DGHKNJJESA-N; synonyms 2,4-di(2-methyl)butanoyl-3-(6-methyl)heptanoyl-6-(2-methyl)butanoyl-sucrose; MetaCyc CPD-20302; reaction: 2-Methylbutyryl-CoA + sucrose-2-(2-methyl)butyryl-4-(2-methyl)butyryl-3-(6-methyl)heptanoate <=> CoA + sucrose-2-(2-methyl)butyryl-4-(2-methyl)butyryl-3-(6-methyl)heptanoyl-6-(2-methyl)butyrate (rxn58156)
oroxylin A 7-O-beta-D-glucuronate (cpd31715): formula C22H18O11, charge -2, mass 459.385; SMILES COc1c(O[C@@H]2O[C@H](C(=O)[O-])[C@@H](O)[C@H](O)[C@H]2O)cc2oc(-c3ccccc3)cc(=O)c2c1[O-]; InChIKey QXIPXNZUEQYPLZ-QSUZLTIMSA-L; synonyms 5,7-dihydroxy-6-methoxyflavone 7-O-beta-D-glucuronate; 5-hydroxy-6-methoxy-4-oxo-2-phenyl-4H-chromen-7-yl beta-D-glucopyranosiduronate; oroxylin 7-O-beta-D-glucuronate; MetaCyc CPD-15109; ChEBI 61674; reaction: Glucuronate + 5,7-dihydroxy-6-methoxy-2-phenylchromen-4-one => H2O + oroxylin A 7-O-beta-D-glucuronate (rxn43766)